myo-inositol biosynthesis

Organism: Homo sapiens
Source: HumanCyc (Pathway Commons 12) PWY-2301

Steps in order:

1. D-glucose-6-phosphate → 1D-myo-inositol (3)-monophosphate
Equation: D-glucose-6-phosphate => 1D-myo-inositol (3)-monophosphate
Location: cytosol
Catalysed by: hINO1 (ISYNA1) (EC 5.5.1.4)
Where:
  D-glucose-6-phosphate = D-glucopyranose 6-phosphate
Followed by: step 2

2. 1D-myo-inositol (3)-monophosphate + H2O → myo-inositol + phosphate
Equation: H2O + 1D-myo-inositol (3)-monophosphate => myo-inositol + phosphate
Location: cytosol
Catalysed by: inositol monophosphatase 3 (BPNT2) | myo-inositol monophosphatase 2 | inositol monophosphatase 1; activated by Mg2+ (EC 3.1.3.25)
Where:
  myo-inositol monophosphatase 2 = complex of 2 inositol monophosphatase 2 monomer (IMPA2)
  inositol monophosphatase 1 = complex of 2 inositol monophosphatase 1 monomer (IMPA1)
Evidence (PubMed): 17068342

Members (4): BPNT2, IMPA1, IMPA2, ISYNA1